Compound: 1-Amino-2-methylanthraquinone
KEGG compound C19320

[Properties]
* Formula: C15H11NO2
* Exact mass: 237.079
* Mol weight: 237.2533

[Cross-references]
* CAS: 82-28-0
* PubChem: 124489992
* ChEBI: 82382
